Relations of Homo sapiens CCDC12 in Comparative Toxicogenomics Database, through Pathway Commons

CCDC12 is affected by Resveratrol [PMID 23557933]; Vincristine [PMID 23649840]; acrolein [PMID 32699268]; alpha-pinene [PMID 32699268]; benzo[a]pyrene diol epoxide I [PMID 19150397, 20382639]; bisphenol A [PMID 31601247, 33376534]; cisplatin [PMID 27392435]; copper(II) sulfate [PMID 19549813]; formaldehyde [PMID 20655997]; isobutanol [PMID 29432896]; menadione [PMID 20044591]; ozone [PMID 32699268]; trichostatin A [PMID 28542535]; volatile organic compound [PMID 32699268].